Organism: Homo sapiens
Source: Vesiclepedia, tissue

Members (60):
ADRM1, AKR1C2, APOE, APP, C5, C7, CCT3, CD55, CD63, CD81, CD9, COBL, COL1A1, COL4A1, COL4A2, DMBT1, EEF1A2, EEF1B2, EEF1D, EGFR, HBE1, HBG2, HMCN1, HSP90AA1, HSPA4, HSPA9, IDH1, KIF4A, KRT10, MAT2A, NAP1L1, PCBP1, PDCD6IP, PLEC, PRDX1, PYCARD, RAN, RPL10, RPL15, RPL28, RPL8, RPS20, RPS3A, RPS9, RRM1, SACM1L, SDCBP, SERPINC1, SERPINE2, SERPINF1
SERPINH1, SLC2A1, SPOCK1, STC1, SYNCRIP, TUFM, UBA1, VWF, XRCC5, YWHAG

Category: Pancreatic adenocarcinoma cells